MNXR120334: aminoglycoside 2''-phosphotransferase

Reaction: GDP (MNXM1103285) + tobramycin 2''-phosphate (MNXM149206) + H(+) (MNXM1) = GTP (MNXM1103553) + tobramycin (MNXM95926)
Mass and charge balanced.
Compounds:
- GDP (MNXM1103285; chebi:58189), C10H12N5O11P2, charge -3, SMILES NC1=NC2=C(N=CN2[C@@H]2O[C@H](COP(=O)([O-])OP(=O)([O-])[O-])[C@@H](O)[C@H]2O)C(=O)N1
- tobramycin 2''-phosphate (MNXM149206; metacycM:CPD-18048), C18H41N5O12P, charge 3, SMILES [NH3+]C[C@H]1O[C@H](O[C@H]2[C@H](O)[C@@H](O[C@H]3O[C@H](CO)[C@@H](O)[C@H]([NH3+])[C@H]3OP(=O)([O-])[O-])[C@H]([NH3+])C[C@@H]2[NH3+])[C@H]([NH3+])C[C@@H]1O
- H(+) (MNXM1; mnx:PROTON), H, charge 1, SMILES [H+]
- GTP (MNXM1103553; chebi:37565), C10H12N5O14P3, charge -4, SMILES NC1=NC2=C(N=CN2[C@@H]2O[C@H](COP(=O)([O-])OP(=O)([O-])OP(=O)([O-])[O-])[C@@H](O)[C@H]2O)C(=O)N1
- tobramycin (MNXM95926; chebi:73678), C18H42N5O9, charge 5, SMILES [NH3+]C[C@H]1O[C@H](O[C@H]2[C@H](O)[C@@H](O[C@H]3O[C@H](CO)[C@@H](O)[C@H]([NH3+])[C@H]3O)[C@H]([NH3+])C[C@@H]2[NH3+])[C@H]([NH3+])C[C@@H]1O
EC numbers: 2.7.1.190 (aminoglycoside 2''-phosphotransferase)

The same reaction in each source database:
- MetaCyc RXN-16732: GTP + tobramycin => tobramycin 2''-phosphate + GDP + H+
- ModelSEED rxn44287: GTP + Tobramycin = GDP + H+ + tobramycin 2''-phosphate
